# hsa-miR-2682*
Organism: Homo sapiens
Identifier: MIMAT0013518

Regulation collected from pathway and interaction resources:
YY1 (Transcriptional repressor protein YY1) induces transcription of hsa-miR-2682* [TransmiR; PMID 25434007]